Model depicting effects of Wnt-stabilized Beta-catenin through Tcf proteins in mESCs
Wnt Pathway Regulation of Embryonic Stem Cell Self-Renewal. Bradley J. Merrill. Cold Spring Harb Perspect Biol. 2012 Sep;4(9):a007971. PMC3428775, F3

Model depicting effects of Wnt-stabilized β-catenin through Tcf proteins in mESCs. The two types of Wnt-regulated genes model the regulatory effects of Wnt3a and Tcf3 shown in . Group 1 genes are modeled as “Stem cell gene,” and Group 2 genes are modeled as “Differentiation gene.” (A) The stem cell gene is expressed in self-renewing mESCs as a consequence of Oct4/Sox2/Nanog binding. Tcf3–corepressor (CR) interactions limit stem cell gene expression, but the effects of Tcf3–CR are counteracted by Oct4/Sox2/Nanog. For simplicity, the Tcf complexes and Oct4/Sox2/Nanog complexes occupy the same DNA strand; however, mutual exclusive and competitive binding of factors is also possible. The differentiation gene is unaffected by Tcf3–corepresor effects because it is not transcriptionally activated by other factors. Note that the differential effect of Oct4/Sox2/Nanog on stem cell versus differentiation genes has been observed; however, the mechanism underlying the different effects remains unclear. (B) Overexpression of Tcf3 reduces expression of stem cell genes by recruiting corepressor activity. The repression of essential stem cell genes is sufficient to promote differentiation, because other differentiation-inducing genes (i.e., those not regulated by Tcf) direct cell fate. (C) Wnt3a stimulates β-catenin stability, which binds to endogenous Tcf1 and Tcf3 proteins. Tcf3–β-catenin complexes bind to DNA and block the effects of Tcf3–CR complexes. Note that the same downstream effect could also be caused by Wnt-mediated reduction of Tcf3–DNA occupancy via posttranslational modification, such as phosphorylation by HIPK kinases described for XTCF-3 (; ). Tcf1–β-catenin stimulates expression of both stem cell genes and differentiation genes; however, the high level of stem cell gene expression is sufficient to stimulate self-renewal.

Automatic matches of the figure's words to Homo sapiens gene names (unchecked): SOX2, TCF3, NANOG
